Butyric Acid
Stomoxys calcitrans, Comparative Toxicogenomics Database, MeSH D020148

Effects on cell and tissue processes:
- Butyric Acid results in increased chemosensory behavior (PMID 23564737)
- Butyric Acid results in increased detection of host (PMID 23564737)
- Butyric Acid results in increased flight behavior (PMID 23564737)
- Oils, Volatile inhibits the reaction [Butyric Acid results in increased flight behavior] (PMID 23564737)
- Butyric Acid results in increased positive regulation of host-seeking behavior (PMID 23564737)
- Oils, Volatile inhibits the reaction [Butyric Acid results in increased positive regulation of host-seeking behavior] (PMID 23564737)
- Butyric Acid results in increased response to odorant, in Arthropod Antennae (PMID 23564737)
- Oils, Volatile promotes the reaction [Butyric Acid results in increased response to odorant], in Arthropod Antennae (PMID 23564737)
